Reaction: NAD+ + Styrene cis-glycol <-> NADH + H+ + 3-Vinylcatechol (SABIO-RK)
Pathways: Degradation of aromatic compounds; Metabolic pathways; Microbial metabolism in diverse environments; Styrene degradation
KEGG Reaction: R05354